EFTUD2: pathway-derived functional interactions
Reactome functional interaction network. Organism: Homo sapiens.

- EFTUD2 acts on [catalysis, same complex, shared input] ACIN1, AQR, BCAS2, BUD13, BUD31, C9ORF78, CACTIN, CASC3, CCDC12, CDC5L, CRNKL1, CTNNBL1, CWC15, CWC22, CWC25, CWC27, CWF19L2, DDX41, DHX16, DHX35, DHX38, DHX8, EIF4A3, FAM32A, FAM50A, GCFC2, GPATCH1, GPKOW, HSPA8, ISY1, LENG1, MAGOH, MAGOHB, MFAP1, NKAP, NSRP1, PLRG1, PNN, PPIE, PPIG, PPIL1, PPIL2, PPIL3, PPIL4, PPWD1, PRCC, PRKRIP1, PRPF18, PRPF19, PRPF38A, RBM22, RBM8A, RBMX2, RNF113A, RNPS1, SAP18, SDE2, SLU7, SNIP1, SNW1, STEEP1, SYF2, TFIP11, UBL5, UPF3B, WBP4, WDR70, XAB2, YJU2, ZMAT2, ZNF830.
- EFTUD2 acts on and is acted on by [catalysis, same complex, shared input] DHX15, PQBP1, WBP11.
- EFTUD2 is functionally linked, without direction, to [same complex, shared input] ALYREF, CCAR1, CDC40, CHERP, DDX39B, DDX42, DDX46, DDX5, DHX9, DNAJC8, FUS, GTF2F1, GTF2F2, HNRNPA1, HNRNPA2B1, HNRNPA3, HNRNPC, HNRNPD, HNRNPF, HNRNPH1, HNRNPH2, HNRNPK, HNRNPL, HNRNPM, HNRNPR, HNRNPU, IK, MTREX, NCBP1, NCBP2, PCBP1, PCBP2, PDCD7, PHF5A, POLR2A, POLR2B, POLR2C, POLR2D, POLR2E, POLR2F, POLR2G, POLR2H, POLR2I, POLR2J, POLR2K, POLR2L, PRP4K, PRPF40A, PTBP1, PUF60, RBM10, RBM17, RBM25, RBM39, RBM5, RBMX, RNPC3, SF3A1, SF3A2, SF3A3, SF3B1, SF3B2, SF3B3, SF3B4, SF3B5, SF3B6, SMNDC1, SMU1, SNRNP25, SNRNP35, SNRNP48, SNRNP70, SNRPA, SNRPA1, SNRPB, SNRPB2, SNRPC, SNRPD1, SNRPD2, SNRPD3, SNRPE, SNRPF, SNRPG, SNRPN, SRRM1, SRRM2, SRRT, SRSF1, SRSF10, SRSF11, SRSF12, SRSF2, SRSF3, SRSF4, SRSF5, SRSF6, SRSF7, SRSF8, SRSF9, SUGP1, TCERG1, TRA2B, U2AF1, U2AF1L4, U2AF2, U2SURP, YBX1, ZCRB1, ZMAT5, ZRSR2.
- EFTUD2 is functionally linked, without direction, to [same complex] CD2BP2, CLP1, CPSF1, CPSF2, CPSF3, CPSF4, CPSF6, CPSF7, CSTF1, CSTF2, CSTF2T, CSTF3, DDX23, ELAVL1, ELAVL2, FIP1L1, HNRNPA0, HNRNPUL1, LSM2, LSM3, LSM4, LSM5, LSM6, LSM7, LSM8, NUDT21, PABPN1, PAPOLA, PCF11, PPIH, PRPF3, PRPF31, PRPF4, PRPF6, PRPF8, RBM42, SART1, SNRNP200, SNRNP27, SNRNP40, SNU13, SYMPK, TXNL4A, USP39, WDR33.
- EFTUD2 is functionally linked, without direction, to [shared input] HTATSF1, PPP1R8.